Riboflavin as a Mucosal Adjuvant for Nasal Influenza Vaccine
Riboflavin as a Mucosal Adjuvant for Nasal Influenza Vaccine. Yinyan Yin, et al. Vaccines (Basel). 2021 Nov;9(11):1296. PMC8617635, F9

Schematic of the proposed mechanism by which riboflavin improves the immune response. Riboflavin first activated the MAPK signaling pathway, and then induced DC maturation, including through an activation marker (CD69), cytokine secretion (TNF-α, IL-1β, IL-12p70, and IL-10), phenotypic markers (MHCII, CD40, CD80, and CD86), a migration marker (CCR7), and the proliferation of allogeneic T cells. Furthermore, riboflavin enabled inactivated influenza nasal vaccine to trigger the downstream mucosal and systemic immune responses.

Automatic matches of the figure's words to Homo sapiens gene names (unchecked): CD69, CCR7, UNK, CD28, CD40, CD4
